iSFxv_1172: genome-scale metabolic model of Shigella flexneri 2002017
A model in the BiGG Models knowledgebase.

The model has 2638 reactions, 1918 metabolites and 1168 genes. Metabolites by compartment: cytosol 1061, periplasm 472, extracellular space 385.

Subsystems (reactions, genes):
- Extracellular exchange: 384, 0
- Transport, Inner Membrane: 298, 191
- Transport, Outer Membrane Porin: 271, 6
- Glycerophospholipid Metabolism: 245, 23
- Cofactor and Prosthetic Group Biosynthesis: 216, 171
- Alternate Carbon Metabolism: 151, 126
- Nucleotide Salvage Pathway: 136, 72
- Cell Envelope Biosynthesis: 132, 50
- Inorganic Ion Transport and Metabolism: 115, 71
- Lipopolysaccharide Biosynthesis / Recycling: 56, 43
- Membrane Lipid Metabolism: 52, 14
- Transport, Outer Membrane: 45, 22
- Oxidative Phosphorylation: 45, 70
- Arginine and Proline Metabolism: 40, 38
- Murein Recycling: 38, 29
- Purine and Pyrimidine Biosynthesis: 26, 22
- Unassigned: 24, 28
- tRNA Charging: 22, 23
- Tyrosine, Tryptophan, and Phenylalanine Metabolism: 22, 23
- Glycolysis/Gluconeogenesis: 22, 31
- Threonine and Lysine Metabolism: 18, 18
- Transport Outer Membrane Porin: 18, 4
- Transport; Inner Membrane: 17, 0
- Valine, Leucine, and Isoleucine Metabolism: 15, 14
- Murein Biosynthesis: 15, 8
- Transport: 15, 14
- Cysteine Metabolism: 14, 25
- Methionine Metabolism: 14, 13
- Glycine and Serine Metabolism: 14, 14
- Citric Acid Cycle: 12, 20
- Pentose Phosphate Pathway: 12, 12
- Histidine Metabolism: 10, 9
- Reactions with no subsystem: 10, 10
- Pyruvate Metabolism: 9, 18
- Alanine and Aspartate Metabolism: 9, 12
- Folate Metabolism: 9, 10
- 4 hydroxyphenylacetate catabolism: 9, 8
- Methylglyoxal Metabolism: 8, 7
- Nitrogen Metabolism: 8, 13
- Intracellular demand: 7, 0
- Anaplerotic Reactions: 7, 8
- Glutamate Metabolism: 6, 10
- Transport Inner Membrane: 6, 3
- Exchange: 5, 6
- Biomass and maintenance functions: 4, 1
- Glyoxylate Metabolism: 4, 3
- Alternate Carbon source: 4, 6
- Aromatic Acid Breakdown: 4, 8
- penicillin breakdown: 2, 4
- Lipopolysaccharide Biosynthesis Recycling: 2, 6
- Lysine Metabolism: 2, 2
- Intracellular source/sink: 1, 0
- Transport Outer Membrane: 1, 4
- Histidine metabolism: 1, 0
- Alternate Carbon metabolism: 1, 2
- Translation: 1, 1
- purine metabolism: 1, 1
- Tyrosine metabolism: 1, 1
- Tryptophan metabolism: 1, 1
- Benzoate degradation: 1, 1

Biomass reaction E. coli biomass objective function (iJO1366) - WT - with 53.95 GAM estimate: 0.000223 10-Formyltetrahydrofolate [cytosol] + 0.000223 2-Demethylmenaquinol 8 [cytosol] + 2.5e-05 [2Fe-2S] iron-sulfur cluster [cytosol] + 0.000248 [4Fe-4S] iron-sulfur cluster [cytosol] + 0.000223 5-Methyltetrahydrofolate [cytosol] + 0.000279 Acetyl-CoA [cytosol] + 0.000223 Adenosylcobalamin [cytosol] + 0.499149 L-Alanine [cytosol] + 0.000223 S-Adenosyl-L-methionine [cytosol] + 0.28742 L-Arginine [cytosol] + 0.234232 L-Asparagine [cytosol] + 0.234232 L-Aspartate [cytosol] + 54.12 ATP [cytosol] + 0.000116 Bis-molybdopterin guanine dinucleotide [cytosol] + 2e-06 Biotin [cytosol] + 0.004952 Calcium [cytosol] + 0.000223 Chorismate [cytosol] + 0.004952 Chloride [cytosol] + 0.002944 Cardiolipin (tetrahexadecanoyl, n-C16:0) [periplasm] + 0.00229 Cardiolipin (tetrahexadec-9-enoyl, n-C16:1) [periplasm] + 0.00118 Cardiolipin (tetraoctadec-11-enoyl, n-C18:1) [periplasm] + 0.000168 Coenzyme A [cytosol] + 2.4e-05 Co2+ [cytosol] + 0.008151 Core oligosaccharide lipid A [extracellular space] + 0.129799 CTP [cytosol] + 0.000674 Copper [cytosol] + 0.088988 L-Cysteine [cytosol] + 0.024805 DATP [cytosol] + 0.025612 DCTP [cytosol] + 0.025612 DGTP [cytosol] + 0.024805 DTTP [cytosol] + 0.000223 Enterochelin [cytosol] + 0.000223 Flavin adenine dinucleotide oxidized [cytosol] + 0.006388 Fe2+ [cytosol] + 0.007428 Iron (Fe3+) [cytosol] + 0.255712 L-Glutamine [cytosol] + 0.255712 L-Glutamate [cytosol] + 0.595297 Glycine [cytosol] + 0.154187 Glycogen [cytosol] + 0.000223 Reduced glutathione [cytosol] + 0.209121 GTP [cytosol] + 48.7529 H2O [cytosol] + 0.000223 Heme O [cytosol] + 0.092056 L-Histidine [cytosol] + 0.282306 L-Isoleucine [cytosol] + 0.18569 Potassium [cytosol] + 0.437778 L-Leucine [cytosol] + 3e-06 Lipoate (protein bound) [cytosol] + 0.333448 L-Lysine [cytosol] + 3.1e-05 Malonyl CoA [cytosol] + 0.149336 L-Methionine [cytosol] + 0.008253 Magnesium [cytosol] + 0.000223 5,10-Methylenetetrahydrofolate [cytosol] + 0.000658 Manganese [cytosol] + 7e-06 Molybdate [cytosol] + 7e-06 Molybdopterin cytosine dinucleotide [cytosol] + 7e-06 Molybdopterin guanine dinucleotide [cytosol] + 0.000223 Menaquinol 8 [cytosol] + 0.001345 Two linked disacharide tripeptide murein units (uncrosslinked, middle of chain) [periplasm] + 0.000605 Two disacharide linked murein units, tripeptide crosslinked tetrapeptide (A2pm->D-ala) (middle of chain) [periplasm] + 0.005381 Two linked disacharide tetrapeptide murein units (uncrosslinked, middle of chain) [periplasm] + 0.005448 Two disacharide linked murein units, tetrapeptide corsslinked tetrapeptide (A2pm->D-ala) (middle of chain) [periplasm] + 0.000673 Three disacharide linked murein units (tetrapeptide crosslinked tetrapeptide (A2pm->D-ala) & tetrapeptide corsslinked tetrapeptide (A2pm->D-ala)) (middle of chain) [periplasm] + 0.001787 Nicotinamide adenine dinucleotide [cytosol] + 4.5e-05 Nicotinamide adenine dinucleotide - reduced [cytosol] + 0.000112 Nicotinamide adenine dinucleotide phosphate [cytosol] + 0.000335 Nicotinamide adenine dinucleotide phosphate - reduced [cytosol] + 0.012379 Ammonium [cytosol] + 0.000307 Nickel [cytosol] + 0.012366 Phosphatidylethanolamine (dihexadecanoyl, n-C16:0) [cytosol] + 0.031798 Phosphatidylethanolamine (dihexadecanoyl, n-C16:0) [periplasm] + 0.009618 Phosphatidylethanolamine (dihexadec-9enoyl, n-C16:1) [cytosol] + 0.024732 Phosphatidylethanolamine (dihexadec-9enoyl, n-C16:1) [periplasm] + 0.004957 Phosphatidylethanolamine (dioctadec-11-enoyl, n-C18:1) [cytosol] + 0.012747 Phosphatidylethanolamine (dioctadec-11-enoyl, n-C18:1) [periplasm] + 0.005707 Phosphatidylglycerol (dihexadecanoyl, n-C16:0) [cytosol] + 0.004892 Phosphatidylglycerol (dihexadecanoyl, n-C16:0) [periplasm] + 0.004439 Phosphatidylglycerol (dihexadec-9-enoyl, n-C16:1) [cytosol] + 0.003805 Phosphatidylglycerol (dihexadec-9-enoyl, n-C16:1) [periplasm] + 0.002288 Phosphatidylglycerol (dioctadec-11-enoyl, n-C18:1) [cytosol] + 0.001961 Phosphatidylglycerol (dioctadec-11-enoyl, n-C18:1) [periplasm] + 0.180021 L-Phenylalanine [cytosol] + 0.000223 Protoheme [cytosol] + 0.214798 L-Proline [cytosol] + 0.03327 Putrescine [cytosol] + 0.000223 Pyridoxal 5'-phosphate [cytosol] + 0.000223 Ubiquinol-8 [cytosol] + 0.000223 Riboflavin [cytosol] + 0.209684 L-Serine [cytosol] + 0.000223 Siroheme [cytosol] + 0.004126 Sulfate [cytosol] + 0.006744 Spermidine [cytosol] + 9.8e-05 Succinyl-CoA [cytosol] + 0.000223 5,6,7,8-Tetrahydrofolate [cytosol] + 0.000223 Thiamine diphosphate [cytosol] + 0.246506 L-Threonine [cytosol] + 0.055234 L-Tryptophan [cytosol] + 0.133993 L-Tyrosine [cytosol] + 5.5e-05 Undecaprenyl diphosphate [cytosol] + 0.140101 UTP [cytosol] + 0.411184 L-Valine [cytosol] + 0.000324 Zinc [cytosol] => 53.95 ADP [cytosol] + 53.95 H+ [cytosol] + 53.9459 Phosphate [cytosol] + 0.749831 Diphosphate [cytosol]

Biomass reaction E. coli biomass objective function (iJO1366) - core - with 53.95 GAM estimate: 0.000223 10-Formyltetrahydrofolate [cytosol] + 2.6e-05 [2Fe-2S] iron-sulfur cluster [cytosol] + 0.000223 2-Octaprenyl-6-hydroxyphenol [cytosol] + 0.00026 [4Fe-4S] iron-sulfur cluster [cytosol] + 0.513689 L-Alanine [cytosol] + 0.000223 S-Adenosyl-L-methionine [cytosol] + 0.295792 L-Arginine [cytosol] + 0.241055 L-Asparagine [cytosol] + 0.241055 L-Aspartate [cytosol] + 54.1248 ATP [cytosol] + 0.000122 Bis-molybdopterin guanine dinucleotide [cytosol] + 2e-06 Biotin [cytosol] + 0.005205 Calcium [cytosol] + 0.005205 Chloride [cytosol] + 0.000576 Coenzyme A [cytosol] + 2.5e-05 Co2+ [cytosol] + 0.133508 CTP [cytosol] + 0.000709 Copper [cytosol] + 0.09158 L-Cysteine [cytosol] + 0.026166 DATP [cytosol] + 0.027017 DCTP [cytosol] + 0.027017 DGTP [cytosol] + 0.026166 DTTP [cytosol] + 0.000223 Flavin adenine dinucleotide oxidized [cytosol] + 0.006715 Fe2+ [cytosol] + 0.007808 Iron (Fe3+) [cytosol] + 0.26316 L-Glutamine [cytosol] + 0.26316 L-Glutamate [cytosol] + 0.612638 Glycine [cytosol] + 0.215096 GTP [cytosol] + 48.6015 H2O [cytosol] + 0.094738 L-Histidine [cytosol] + 0.290529 L-Isoleucine [cytosol] + 0.195193 Potassium [cytosol] + 0.019456 KDO(2)-lipid IV(A) [extracellular space] + 0.450531 L-Leucine [cytosol] + 0.343161 L-Lysine [cytosol] + 0.153686 L-Methionine [cytosol] + 0.008675 Magnesium [cytosol] + 0.000223 5,10-Methylenetetrahydrofolate [cytosol] + 0.000691 Manganese [cytosol] + 7e-06 Molybdate [cytosol] + 0.013894 Two disacharide linked murein units, pentapeptide crosslinked tetrapeptide (A2pm->D-ala) (middle of chain) [periplasm] + 0.001831 Nicotinamide adenine dinucleotide [cytosol] + 0.000447 Nicotinamide adenine dinucleotide phosphate [cytosol] + 0.013013 Ammonium [cytosol] + 0.000323 Nickel [cytosol] + 0.017868 Phosphatidylethanolamine (dihexadecanoyl, n-C16:0) [cytosol] + 0.045946 Phosphatidylethanolamine (dihexadecanoyl, n-C16:0) [periplasm] + 0.054154 Phosphatidylethanolamine (dihexadec-9enoyl, n-C16:1) [cytosol] + 0.02106 Phosphatidylethanolamine (dihexadec-9enoyl, n-C16:1) [periplasm] + 0.185265 L-Phenylalanine [cytosol] + 0.000223 Protoheme [cytosol] + 0.221055 L-Proline [cytosol] + 0.000223 Pyridoxal 5'-phosphate [cytosol] + 0.000223 Riboflavin [cytosol] + 0.215792 L-Serine [cytosol] + 0.000223 Siroheme [cytosol] + 0.004338 Sulfate [cytosol] + 0.000223 5,6,7,8-Tetrahydrofolate [cytosol] + 0.000223 Thiamine diphosphate [cytosol] + 0.253687 L-Threonine [cytosol] + 0.056843 L-Tryptophan [cytosol] + 0.137896 L-Tyrosine [cytosol] + 5.5e-05 Undecaprenyl diphosphate [cytosol] + 0.144104 UTP [cytosol] + 0.423162 L-Valine [cytosol] + 0.000341 Zinc [cytosol] => 53.95 ADP [cytosol] + 53.95 H+ [cytosol] + 53.9457 Phosphate [cytosol] + 0.773903 Diphosphate [cytosol]